glycerol kinase
Rhea reaction RHEA:21644 (part 2 of 2)

Enzyme classification: EC 2.7.1.30, glycerol kinase
Equation: glycerol + ATP = sn-glycerol 3-phosphate + ADP + H(+)
Left side:
- glycerol: CHEBI:17754; formula C3H8O3, charge 0; SMILES OCC(O)CO
- ATP [ATP(4−)]: CHEBI:30616; formula C10H12N5O13P3, charge -4; SMILES Nc1ncnc2c1ncn2[C@@H]1O[C@H](COP(=O)([O-])OP(=O)([O-])OP(=O)([O-])[O-])[C@@H](O)[C@H]1O
Right side:
- sn-glycerol 3-phosphate [sn-glycerol 3-phosphate(2−)]: CHEBI:57597; formula C3H7O6P, charge -2; SMILES O=P([O-])([O-])OC[C@H](O)CO
- ADP [ADP(3−)]: CHEBI:456216; formula C10H12N5O10P2, charge -3; SMILES Nc1ncnc2c1ncn2[C@@H]1O[C@H](COP(=O)([O-])OP(=O)([O-])[O-])[C@@H](O)[C@H]1O
- H(+) [hydron]: CHEBI:15378; formula H, charge 1; SMILES [H+]
Reaction SMILES (left to right): OCC(O)CO.NC1=NC=NC2=C1N=CN2[C@@H]1O[C@H](COP(=O)([O-])OP(=O)([O-])OP(=O)([O-])[O-])[C@@H](O)[C@H]1O>>O=P([O-])([O-])OC[C@H](O)CO.NC1=NC=NC2=C1N=CN2[C@@H]1O[C@H](COP(=O)([O-])OP(=O)([O-])[O-])[C@@H](O)[C@H]1O.[H+]
Status: approved, chemically balanced.
Gene Ontology function: GO:0004370 glycerol kinase activity
Cross-references: EcoCyc GLYCEROL-KIN-RXN; Reactome R-HSA-75887.3; MetaCyc GLYCEROL-KIN-RXN; KEGG R00847

- Malacoplasma penetrans (strain HF-2) (Mycoplasma penetrans): glpK, Glycerol kinase (Q8EVD0; by sequence model)
- Maridesulfovibrio salexigens (strain ATCC 14822 / DSM 2638 / NCIMB 8403 / VKM B-1763) (Desulfovibrio salexigens): glpK, Glycerol kinase (C6C1M7; by sequence model)
- Marinobacter nauticus (strain ATCC 700491 / DSM 11845 / VT8) (Marinobacter aquaeolei): glpK, Glycerol kinase (A1U326; by sequence model)
- Marinomonas sp. (strain MWYL1): glpK, Glycerol kinase (A6W2C1; by sequence model)
- Mesorhizobium japonicum (strain LMG 29417 / CECT 9101 / MAFF 303099) (Mesorhizobium loti (strain MAFF 303099)): glpK, Glycerol kinase (Q98M73; by sequence model)
- Methylibium petroleiphilum (strain ATCC BAA-1232 / LMG 22953 / PM1): glpK, Glycerol kinase (A2SM29; by sequence model)
- Methylobacterium nodulans (strain LMG 21967 / CNCM I-2342 / ORS 2060): glpK, Glycerol kinase (B8IKN3; by sequence model)
- Methylobacterium radiotolerans (strain ATCC 27329 / DSM 1819 / JCM 2831 / NBRC 15690 / NCIMB 10815 / 0-1): glpK, Glycerol kinase (B1LWN6; by sequence model)
- Methylorubrum extorquens (strain CM4 / NCIMB 13688) (Methylobacterium extorquens): glpK, Glycerol kinase (B7KN92; by sequence model)
- Methylorubrum extorquens (strain PA1) (Methylobacterium extorquens): glpK, Glycerol kinase (A9W8T7; by sequence model)
- Methylorubrum populi (strain ATCC BAA-705 / NCIMB 13946 / BJ001) (Methylobacterium populi): glpK, Glycerol kinase (B1ZGW7; by sequence model)
- Mycobacterium leprae (strain TN): glpK, Glycerol kinase (Q9CB81; by sequence model)
- Mycobacterium tuberculosis (strain ATCC 25177 / H37Ra): glpK, Glycerol kinase (A5U920; by sequence model)
- Mycobacterium tuberculosis (strain ATCC 25618 / H37Rv): glpK, Glycerol kinase (P9WPK1; by sequence model)
- Mycobacterium tuberculosis (strain CDC 1551 / Oshkosh): glpK, Glycerol kinase (P9WPK0; by sequence model)
- Mycobacteroides abscessus (strain ATCC 19977 / DSM 44196 / CCUG 20993 / CIP 104536 / JCM 13569 / NCTC 13031 / TMC 1543 / L948) (Mycobacterium abscessus): glpK, Glycerol kinase (B1MFT1; by sequence model)
- Mycolicibacterium gilvum (strain PYR-GCK) (Mycobacterium gilvum (strain PYR-GCK)): glpK, Glycerol kinase (A4T5Y1; by sequence model)
- Mycolicibacterium vanbaalenii (strain DSM 7251 / JCM 13017 / BCRC 16820 / KCTC 9966 / NRRL B-24157 / PYR-1) (Mycobacterium vanbaalenii): glpK, Glycerol kinase (A1TGD7; by sequence model)
- Mycoplasma capricolum subsp. capricolum (strain California kid / ATCC 27343 / NCTC 10154): glpK, Glycerol kinase (Q2SSQ8; by sequence model)
- Mycoplasma mycoides subsp. mycoides SC (strain CCUG 32753 / NCTC 10114 / PG1): glpK, Glycerol kinase (Q6MTY7; by sequence model)
- Mycoplasmoides gallisepticum (strain R(low / passage 15 / clone 2)) (Mycoplasma gallisepticum): glpK, Glycerol kinase (Q7NC65; by sequence model)
- Mycoplasmoides genitalium (strain ATCC 33530 / DSM 19775 / NCTC 10195 / G37) (Mycoplasma genitalium): glpK, Glycerol kinase (P47284; by sequence model)
- Mycoplasmoides pneumoniae (strain ATCC 29342 / M129 / Subtype 1) (Mycoplasma pneumoniae): glpK, Glycerol kinase (P75064; by sequence model)
- Mycoplasmopsis pulmonis (strain UAB CTIP) (Mycoplasma pulmonis): glpK, Glycerol kinase (Q98QY9; by sequence model)
- Myxococcus xanthus (strain DK1622): glpK, Glycerol kinase (Q1CXI5; by sequence model)
- Natranaerobius thermophilus (strain ATCC BAA-1301 / DSM 18059 / JW/NM-WN-LF): glpK, Glycerol kinase (B2A2C4; by sequence model)
- Nitratidesulfovibrio vulgaris (strain ATCC 29579 / DSM 644 / CCUG 34227 / NCIMB 8303 / VKM B-1760 / Hildenborough) (Desulfovibrio vulgaris): glpK, Glycerol kinase (Q726H4; by sequence model)
- Nitratidesulfovibrio vulgaris (strain DP4) (Desulfovibrio vulgaris): glpK, Glycerol kinase (A1VA10; by sequence model)
- Nitratidesulfovibrio vulgaris (strain DSM 19637 / Miyazaki F) (Desulfovibrio vulgaris): glpK, Glycerol kinase (B8DL62; by sequence model)
- Nitrobacter hamburgensis (strain DSM 10229 / NCIMB 13809 / X14): glpK, Glycerol kinase (Q1QR91; by sequence model)
- Nitrosomonas eutropha (strain DSM 101675 / C91 / Nm57): glpK, Glycerol kinase (Q0AEC9; by sequence model)
- Nocardia farcinica (strain IFM 10152): glpK, Glycerol kinase (Q5Z175; by sequence model)
- Nostoc sp. (strain PCC 7120 / SAG 25.82 / UTEX 2576): glpK, Glycerol kinase (Q8YW05; by sequence model)
- Oceanobacillus iheyensis (strain DSM 14371 / CIP 107618 / JCM 11309 / KCTC 3954 / HTE831): glpK, Glycerol kinase (Q8ENK7; by sequence model)
- Oleidesulfovibrio alaskensis (strain ATCC BAA-1058 / DSM 17464 / G20) (Desulfovibrio alaskensis): glpK, Glycerol kinase (Q316D5; by sequence model)
- Paenarthrobacter aurescens (strain TC1): glpK, Glycerol kinase (A1R6X6; by sequence model)
- Parabacteroides distasonis (strain ATCC 8503 / DSM 20701 / CIP 104284 / JCM 5825 / NCTC 11152): glpK, Glycerol kinase (A6LCZ1; by sequence model)
- Paraburkholderia phymatum (strain DSM 17167 / CIP 108236 / LMG 21445 / STM815) (Burkholderia phymatum): glpK, Glycerol kinase (B2JD95; by sequence model)
- Paraburkholderia phytofirmans (strain DSM 17436 / LMG 22146 / PsJN) (Burkholderia phytofirmans): glpK, Glycerol kinase (B2SYH7; by sequence model)
- Paraburkholderia xenovorans (strain LB400): glpK, Glycerol kinase (Q13UE3; by sequence model)
- Paracidovorax citrulli (strain AAC00-1) (Acidovorax citrulli): glpK, Glycerol kinase (A1TJR8; by sequence model)
- Pasteurella multocida (strain Pm70): glpK, Glycerol kinase (P57944; by sequence model)
- Pediococcus pentosaceus (strain ATCC 25745 / CCUG 21536 / LMG 10740 / 183-1w): glpK, Glycerol kinase (Q03DS8; by sequence model)
- Petrotoga mobilis (strain DSM 10674 / SJ95): glpK, Glycerol kinase (A9BJ81; by sequence model)
- Photorhabdus laumondii subsp. laumondii (strain DSM 15139 / CIP 105565 / TT01) (Photorhabdus luminescens subsp. laumondii): glpK, Glycerol kinase (Q7MYB6; by sequence model)
- Polaromonas naphthalenivorans (strain CJ2): glpK, Glycerol kinase (A1VJ23; by sequence model)
- Polaromonas sp. (strain JS666 / ATCC BAA-500): glpK, Glycerol kinase (Q12GA2; by sequence model)
- Pseudarthrobacter chlorophenolicus (strain ATCC 700700 / DSM 12829 / CIP 107037 / JCM 12360 / KCTC 9906 / NCIMB 13794 / A6) (Arthrobacter chlorophenolicus): glpK, Glycerol kinase (B8H8T1; by sequence model)
- Pseudoalteromonas atlantica (strain T6c / ATCC BAA-1087): glpK, Glycerol kinase (Q15Q03; by sequence model)
- Pseudomonas aeruginosa (strain ATCC 15692 / DSM 22644 / CIP 104116 / JCM 14847 / LMG 12228 / 1C / PRS 101 / PAO1): glpK2, Glycerol kinase 2 (Q51390; by sequence model); glpK1, Glycerol kinase 1 (Q9HY41; by sequence model)
- Pseudomonas entomophila (strain DSM 28517 / CCUG 61470 / CECT 7985 / L48): glpK, Glycerol kinase (Q1IE16; by sequence model)
- Pseudomonas fluorescens (strain ATCC BAA-477 / NRRL B-23932 / Pf-5): glpK, Glycerol kinase (Q4K734; by sequence model)
- Pseudomonas fluorescens (strain Pf0-1): glpK, Glycerol kinase (Q3K7I5; by sequence model)
- Pseudomonas fluorescens (strain SBW25): glpK, Glycerol kinase (C3KBM0; by sequence model)
- Pseudomonas putida (strain ATCC 47054 / DSM 6125 / CFBP 8728 / NCIMB 11950 / KT2440): glpK, Glycerol kinase (Q88NX8; by sequence model)
- Pseudomonas putida (strain ATCC 700007 / DSM 6899 / JCM 31910 / BCRC 17059 / LMG 24140 / F1): glpK, Glycerol kinase (A5VZG7; by sequence model)
- Pseudomonas putida (strain GB-1): glpK, Glycerol kinase (B0KUG0; by sequence model)
- Pseudomonas savastanoi pv. phaseolicola (strain 1448A / Race 6) (Pseudomonas syringae pv. phaseolicola (strain 1448A / Race 6)): glpK, Glycerol kinase (Q48F01; by sequence model)
- Pseudomonas syringae pv. syringae (strain B728a): glpK, Glycerol kinase (Q4ZPI7; by sequence model)
- Pseudomonas syringae pv. tomato (strain ATCC BAA-871 / DC3000): glpK, Glycerol kinase (Q87XL0; by sequence model)
- Pseudomonas tolaasii: glpK, Glycerol kinase (O87924; by sequence model)
- Pseudothermotoga lettingae (strain ATCC BAA-301 / DSM 14385 / NBRC 107922 / TMO) (Thermotoga lettingae): glpK, Glycerol kinase (A8F679; by sequence model)
- Psychromonas ingrahamii (strain DSM 17664 / CCUG 51855 / 37): glpK, Glycerol kinase (A1SZE1; by sequence model)
- Pyrococcus abyssi (strain GE5 / Orsay): glpK, Glycerol kinase (Q9V207; by sequence model)
- Pyrococcus furiosus (strain ATCC 43587 / DSM 3638 / JCM 8422 / Vc1): glpK, Glycerol kinase (Q8TZI8; by sequence model)
- Ralstonia nicotianae (strain ATCC BAA-1114 / GMI1000) (Ralstonia solanacearum): glpK, Glycerol kinase (Q8XUY1; by sequence model)
- Ralstonia pickettii (strain 12J): glpK, Glycerol kinase (B2UF87; by sequence model)
- Rattus norvegicus (Rat): Gk, Glycerol kinase (Q63060; physiological direction left-to-right; by similarity)
- Renibacterium salmoninarum (strain ATCC 33209 / DSM 20767 / JCM 11484 / NBRC 15589 / NCIMB 2235): glpK, Glycerol kinase (A9WS93; by sequence model)
- Rhizobium meliloti (strain 1021) (Ensifer meliloti) (Sinorhizobium meliloti): glpK, Glycerol kinase (O86033; by sequence model)
- Rhizobium rhizogenes (strain K84 / ATCC BAA-868) (Agrobacterium radiobacter): glpK, Glycerol kinase (B9J7X6; by sequence model)
- Rhizorhabdus wittichii (strain DSM 6014 / CCUG 31198 / JCM 15750 / NBRC 105917 / EY 4224 / RW1) (Sphingomonas wittichii): glpK, Glycerol kinase (A5VE44; by sequence model)
- Rhodopirellula baltica (strain DSM 10527 / NCIMB 13988 / SH1): glpK, Glycerol kinase (Q7UTP4; by sequence model)
- Rhodopseudomonas palustris (strain ATCC BAA-98 / CGA009): glpK, Glycerol kinase (Q6N3I8; by sequence model)
- Rhodopseudomonas palustris (strain BisA53): glpK, Glycerol kinase (Q07K31; by sequence model)
- Rhodopseudomonas palustris (strain BisB5): glpK, Glycerol kinase (Q133H2; by sequence model)
- Rhodopseudomonas palustris (strain HaA2): glpK, Glycerol kinase (Q2IZ89; by sequence model)
- Rhodopseudomonas palustris (strain TIE-1): glpK, Glycerol kinase (B3QH88; by sequence model)
- Rhodospirillum centenum (strain ATCC 51521 / SW): glpK, Glycerol kinase (B6IQI0; by sequence model)
- Rhodospirillum rubrum (strain ATCC 11170 / ATH 1.1.1 / DSM 467 / LMG 4362 / NCIMB 8255 / S1): glpK, Glycerol kinase (Q2RST6; by sequence model)
- Rippkaea orientalis (strain PCC 8801 / RF-1) (Cyanothece sp. (strain PCC 8801)): glpK, Glycerol kinase (B7K2C0; by sequence model)
- Roseiflexus sp. (strain RS-1): glpK, Glycerol kinase (A5UU55; by sequence model)
- Roseobacter denitrificans (strain ATCC 33942 / OCh 114) (Erythrobacter sp. (strain OCh 114)) (Roseobacter denitrificans): glpK, Glycerol kinase (Q165D5; by sequence model)
- Ruegeria pomeroyi (strain ATCC 700808 / DSM 15171 / DSS-3) (Silicibacter pomeroyi): glpK, Glycerol kinase (Q5LWR1; by sequence model)
- Saccharolobus islandicus (strain L.S.2.15 / Lassen #1) (Sulfolobus islandicus): glpK, Glycerol kinase (C3MP45; by sequence model)
- Saccharolobus islandicus (strain M.14.25 / Kamchatka #1) (Sulfolobus islandicus): glpK, Glycerol kinase (C3MUZ1; by sequence model)
- Saccharolobus islandicus (strain M.16.27) (Sulfolobus islandicus): glpK, Glycerol kinase (C3N2M3; by sequence model)
- Saccharolobus islandicus (strain M.16.4 / Kamchatka #3) (Sulfolobus islandicus): glpK, Glycerol kinase (C4KEH1; by sequence model)
- Saccharolobus islandicus (strain Y.G.57.14 / Yellowstone #1) (Sulfolobus islandicus): glpK, Glycerol kinase (C3NAM2; by sequence model)
- Saccharolobus solfataricus (strain ATCC 35092 / DSM 1617 / JCM 11322 / P2) (Sulfolobus solfataricus): glpK2, Glycerol kinase 2 (P95907; by sequence model); glpK1, Glycerol kinase 1 (Q97XW1; by sequence model)
- Saccharomyces cerevisiae (strain ATCC 204508 / S288c) (Baker's yeast): GUT1, Glycerol kinase (P32190; physiological direction left-to-right; curator inference; PMID:8358828)
- Saccharopolyspora erythraea (strain ATCC 11635 / DSM 40517 / JCM 4748 / NBRC 13426 / NCIMB 8594 / NRRL 2338): glpK, Glycerol kinase (A4FNR2; by sequence model)
- Salmonella agona (strain SL483): glpK, Glycerol kinase (B5F0R7; by sequence model)
- Salmonella arizonae (strain ATCC BAA-731 / CDC346-86 / RSK2980): glpK, Glycerol kinase (A9MI40; by sequence model)
- Salmonella choleraesuis (strain SC-B67): glpK, Glycerol kinase (Q57HD1; by sequence model)
- Salmonella dublin (strain CT_02021853): glpK, Glycerol kinase (B5FPT4; by sequence model)
- Salmonella enteritidis PT4 (strain P125109): glpK, Glycerol kinase (B5QXL5; by sequence model)
- Salmonella gallinarum (strain 287/91 / NCTC 13346): glpK, Glycerol kinase (B5RF85; by sequence model)
- Salmonella heidelberg (strain SL476): glpK, Glycerol kinase (B4TCM2; by sequence model)
- Salmonella newport (strain SL254): glpK, Glycerol kinase (B4T0T2; by sequence model)
- Salmonella paratyphi A (strain AKU_12601): glpK, Glycerol kinase (B5BJK3; by sequence model)
- Salmonella paratyphi A (strain ATCC 9150 / SARB42): glpK, Glycerol kinase (Q5PIS3; by sequence model)
- Salmonella paratyphi B (strain ATCC BAA-1250 / SPB7): glpK, Glycerol kinase (A9MZH4; by sequence model)
- Salmonella paratyphi C (strain RKS4594): glpK, Glycerol kinase (C0Q436; by sequence model)
- Salmonella schwarzengrund (strain CVM19633): glpK, Glycerol kinase (B4TPU7; by sequence model)
- Salmonella typhi: glpK, Glycerol kinase (Q8Z2Y6; by sequence model)
- Salmonella typhimurium (strain LT2 / SGSC1412 / ATCC 700720): glpK, Glycerol kinase (Q8ZKP3; by sequence model)
- Shewanella amazonensis (strain ATCC BAA-1098 / SB2B): glpK, Glycerol kinase (A1S2E6; by sequence model)
- Shewanella baltica (strain OS155 / ATCC BAA-1091): glpK, Glycerol kinase (A3CZL0; by sequence model)
- Shewanella baltica (strain OS185): glpK, Glycerol kinase (A6WIC0; by sequence model)
- Shewanella baltica (strain OS195): glpK, Glycerol kinase (A9KY18; by sequence model)
- Shewanella baltica (strain OS223): glpK, Glycerol kinase (B8E4K9; by sequence model)
- Shewanella frigidimarina (strain NCIMB 400): glpK, Glycerol kinase (Q07WH4; by sequence model)
- Shewanella halifaxensis (strain HAW-EB4): glpK, Glycerol kinase (B0TQM6; by sequence model)
- Shewanella loihica (strain ATCC BAA-1088 / PV-4): glpK, Glycerol kinase (A3QIN4; by sequence model)
- Shewanella oneidensis (strain ATCC 700550 / JCM 31522 / CIP 106686 / LMG 19005 / NCIMB 14063 / MR-1): glpK, Glycerol kinase (Q8E9N7; by sequence model)
- Shewanella pealeana (strain ATCC 700345 / ANG-SQ1): glpK, Glycerol kinase (A8H995; by sequence model)
- Shewanella piezotolerans (strain WP3 / JCM 13877): glpK, Glycerol kinase (B8CM45; by sequence model)
- Shewanella putrefaciens (strain CN-32 / ATCC BAA-453): glpK, Glycerol kinase (A4Y2M5; by sequence model)
- Shewanella sediminis (strain HAW-EB3): glpK, Glycerol kinase (A8FQ89; by sequence model)
- Shewanella sp. (strain ANA-3): glpK, Glycerol kinase (A0L1Q5; by sequence model)
- Shewanella sp. (strain MR-4): glpK, Glycerol kinase (Q0HE70; by sequence model)
- Shewanella sp. (strain MR-7): glpK, Glycerol kinase (Q0HZS9; by sequence model)
- Shewanella sp. (strain W3-18-1): glpK, Glycerol kinase (A1REY5; by sequence model)
- Shewanella woodyi (strain ATCC 51908 / MS32): glpK, Glycerol kinase (B1KKY8; by sequence model)
- Shigella boydii serotype 18 (strain CDC 3083-94 / BS512): glpK, Glycerol kinase (B2TWC2; by sequence model)
- Shigella boydii serotype 4 (strain Sb227): glpK, Glycerol kinase (Q31U64; by sequence model)
- Shigella dysenteriae serotype 1 (strain Sd197): glpK, Glycerol kinase (Q32A92; by sequence model)
- Shigella flexneri: glpK, Glycerol kinase (Q7UB84; by sequence model)
- Sinorhizobium fredii (strain NBRC 101917 / NGR234): glpK, Glycerol kinase (C3MG71; by sequence model)
- Solibacter usitatus (strain Ellin6076): glpK, Glycerol kinase (Q01V13; by sequence model)
- Solidesulfovibrio magneticus (strain ATCC 700980 / DSM 13731 / RS-1) (Desulfovibrio magneticus): glpK, Glycerol kinase (C4XGV9; by sequence model)
- Staphylococcus aureus (strain COL): glpK, Glycerol kinase (Q5HGD2; by sequence model)
- Staphylococcus aureus (strain JH1): glpK, Glycerol kinase (A6U1B8; by sequence model)
- Staphylococcus aureus (strain JH9): glpK, Glycerol kinase (A5ISI2; by sequence model)
- Staphylococcus aureus (strain MRSA252): glpK, Glycerol kinase (Q6GHD5; by sequence model)
- Staphylococcus aureus (strain MSSA476): glpK, Glycerol kinase (Q6G9R3; by sequence model)
- Staphylococcus aureus (strain MW2): glpK, Glycerol kinase (Q8NWX7; by sequence model)
- Staphylococcus aureus (strain Mu3 / ATCC 700698): glpK, Glycerol kinase (A7X1U3; by sequence model)
- Staphylococcus aureus (strain Mu50 / ATCC 700699): glpK, Glycerol kinase (P63741; by sequence model)
- Staphylococcus aureus (strain N315): glpK, Glycerol kinase (P99113; by sequence model)
- Staphylococcus aureus (strain NCTC 8325 / PS 47): glpK, Glycerol kinase (Q2FYZ5; by sequence model)
- Staphylococcus aureus (strain Newman): glpK, Glycerol kinase (A6QGJ8; by sequence model)
- Staphylococcus aureus (strain USA300 / TCH1516): glpK, Glycerol kinase (A8Z1X0; by sequence model)
- Staphylococcus aureus (strain USA300): glpK, Glycerol kinase (Q2FHD9; by sequence model)
- Staphylococcus aureus (strain bovine RF122 / ET3-1): glpK, Glycerol kinase (Q2YXR6; by sequence model)
- Staphylococcus epidermidis (strain ATCC 12228 / FDA PCI 1200): glpK, Glycerol kinase (Q8CSS0; by sequence model)
- Staphylococcus epidermidis (strain ATCC 35984 / DSM 28319 / BCRC 17069 / CCUG 31568 / BM 3577 / RP62A): glpK, Glycerol kinase (Q5HPP1; by sequence model)
- Staphylococcus haemolyticus (strain JCSC1435): glpK, Glycerol kinase (Q4L607; by sequence model)
- Staphylococcus saprophyticus subsp. saprophyticus (strain ATCC 15305 / DSM 20229 / NCIMB 8711 / NCTC 7292 / S-41): glpK, Glycerol kinase (Q49X93; by sequence model)
- Stenotrophomonas maltophilia (strain K279a): glpK, Glycerol kinase (B2FI02; by sequence model)
- Stenotrophomonas maltophilia (strain R551-3): glpK, Glycerol kinase (B4SJT3; by sequence model)
- Streptococcus agalactiae serotype III (strain NEM316): glpK, Glycerol kinase (Q8E794; by sequence model)
- Streptococcus agalactiae serotype Ia (strain ATCC 27591 / A909 / CDC SS700): glpK, Glycerol kinase (Q3K3A6; by sequence model)
- Streptococcus agalactiae serotype V (strain ATCC BAA-611 / 2603 V/R): glpK, Glycerol kinase (Q8E1T0; by sequence model)
- Streptococcus gordonii (strain Challis / ATCC 35105 / BCRC 15272 / CH1 / DL1 / V288): glpK, Glycerol kinase (A8AVX5; by sequence model)
- Streptococcus pneumoniae (strain 70585): glpK, Glycerol kinase (C1CBG2; by sequence model)
- Streptococcus pneumoniae (strain ATCC 700669 / Spain 23F-1): glpK, Glycerol kinase (B8ZQ22; by sequence model)
- Streptococcus pneumoniae (strain ATCC BAA-255 / R6): glpK, Glycerol kinase (P63743; by sequence model)
- Streptococcus pneumoniae (strain CGSP14): glpK, Glycerol kinase (B2INK5; by sequence model)
- Streptococcus pneumoniae (strain Hungary19A-6): glpK, Glycerol kinase (B1I9Z6; by sequence model)
- Streptococcus pneumoniae (strain JJA): glpK, Glycerol kinase (C1CHI6; by sequence model)
- Streptococcus pneumoniae (strain P1031): glpK, Glycerol kinase (C1CNF8; by sequence model)
- Streptococcus pneumoniae (strain Taiwan19F-14): glpK, Glycerol kinase (C1CUA3; by sequence model)
- Streptococcus pneumoniae serotype 19F (strain G54): glpK, Glycerol kinase (B5E3S7; by sequence model)
- Streptococcus pneumoniae serotype 2 (strain D39 / NCTC 7466): glpK, Glycerol kinase (Q04HZ0; by sequence model)
- Streptococcus pneumoniae serotype 4 (strain ATCC BAA-334 / TIGR4): glpK, Glycerol kinase (P63742; by sequence model)
- Streptococcus pyogenes serotype M1: glpK, Glycerol kinase (Q99YI7; by sequence model)
- Streptococcus pyogenes serotype M12 (strain MGAS2096): glpK, Glycerol kinase (Q1JAF2; by sequence model)
- Streptococcus pyogenes serotype M12 (strain MGAS9429): glpK, Glycerol kinase (Q1JKK3; by sequence model)
- Streptococcus pyogenes serotype M18 (strain MGAS8232): glpK, Glycerol kinase (Q8NZW9; by sequence model)
- Streptococcus pyogenes serotype M2 (strain MGAS10270): glpK, Glycerol kinase (Q1JFJ5; by sequence model)
- Streptococcus pyogenes serotype M28 (strain MGAS6180): glpK, Glycerol kinase (Q48RX6; by sequence model)
- Streptococcus pyogenes serotype M3 (strain ATCC BAA-595 / MGAS315): glpK, Glycerol kinase (P0DA16; by sequence model)
- Streptococcus pyogenes serotype M3 (strain SSI-1): glpK, Glycerol kinase (P0DA17; by sequence model)
- Streptococcus pyogenes serotype M4 (strain MGAS10750): glpK, Glycerol kinase (Q1J5E4; by sequence model)
- Streptococcus pyogenes serotype M49 (strain NZ131): glpK, Glycerol kinase (B5XMM6; by sequence model)
- Streptococcus pyogenes serotype M5 (strain Manfredo): glpK, Glycerol kinase (A2RD27; by sequence model)
- Streptococcus pyogenes serotype M6 (strain ATCC BAA-946 / MGAS10394): glpK, Glycerol kinase (Q5XAJ9; by sequence model)
- Streptococcus sanguinis (strain SK36): glpK, Glycerol kinase (A3CPV3; by sequence model)
- Streptococcus uberis (strain ATCC BAA-854 / 0140J): glpK, Glycerol kinase (B9DV90; by sequence model)
- Streptomyces avermitilis (strain ATCC 31267 / DSM 46492 / JCM 5070 / NBRC 14893 / NCIMB 12804 / NRRL 8165 / MA-4680): glpK3, Glycerol kinase 3 (Q826J2; by sequence model); glpK2, Glycerol kinase 2 (Q827G1; by sequence model); glpK1, Glycerol kinase 1 (Q828K5; by sequence model)
- Streptomyces coelicolor (strain ATCC BAA-471 / A3(2) / M145): glpK2, Glycerol kinase 2 (Q9ADA7; by sequence model); glpK1, Glycerol kinase 1 (Q9RJM2; by sequence model)
- Streptomyces griseus: glpK, Glycerol kinase (P25013)
- Sulfolobus acidocaldarius (strain ATCC 33909 / DSM 639 / JCM 8929 / NBRC 15157 / NCIMB 11770): glpK2, Glycerol kinase 2 (Q4J7A3; by sequence model); glpK1, Glycerol kinase 1 (Q4J9R1; by sequence model)
- Symbiobacterium thermophilum (strain DSM 24528 / JCM 14929 / IAM 14863 / T): glpK, Glycerol kinase (Q67Q63; by sequence model)
- Synechocystis sp. (strain ATCC 27184 / PCC 6803 / Kazusa): glpK, Glycerol kinase (P74260; by sequence model)
- Thermoanaerobacter pseudethanolicus (strain ATCC 33223 / 39E) (Clostridium thermohydrosulfuricum): glpK, Glycerol kinase (B0K754; by sequence model)
- Thermoanaerobacter sp. (strain X514): glpK, Glycerol kinase (B0K643; by sequence model)
- Thermococcus gammatolerans (strain DSM 15229 / JCM 11827 / EJ3): glpK, Glycerol kinase (C5A1M3; by sequence model)
- Thermococcus onnurineus (strain NA1): glpK, Glycerol kinase (B6YT00; by sequence model)
- Thermotoga maritima (strain ATCC 43589 / DSM 3109 / JCM 10099 / NBRC 100826 / MSB8): glpK1, Glycerol kinase 1 (Q9X049; by sequence model); glpK2, Glycerol kinase 2 (Q9X1E4; by sequence model)
- Thermus aquaticus: glpK, Glycerol kinase (Q9WX53; by sequence model)
- Thermus brockianus: glpK, Glycerol kinase (Q9X6C9; by sequence model)
- Thermus thermophilus: glpK, Glycerol kinase (O66131; by sequence model)
- Treponema denticola (strain ATCC 35405 / DSM 14222 / CIP 103919 / JCM 8153 / KCTC 15104): glpK, Glycerol kinase (Q73LE9; by sequence model)
- Trichlorobacter lovleyi (strain ATCC BAA-1151 / DSM 17278 / SZ) (Geobacter lovleyi): glpK, Glycerol kinase (B3E6Z6; by sequence model)
- Trichodesmium erythraeum (strain IMS101): glpK, Glycerol kinase (Q10Y19; by sequence model)
- Trichormus variabilis (strain ATCC 29413 / PCC 7937) (Anabaena variabilis): glpK, Glycerol kinase (Q3M3M2; by sequence model)
- Variovorax paradoxus (strain S110): glpK, Glycerol kinase (C5CSQ9; by sequence model)
- Verminephrobacter eiseniae (strain EF01-2): glpK, Glycerol kinase (A1WKB4; by sequence model)
- Vibrio atlanticus (strain LGP32) (Vibrio splendidus (strain Mel32)): glpK, Glycerol kinase (B7VQ85; by sequence model)
- Vibrio campbellii (strain ATCC BAA-1116): glpK, Glycerol kinase (A7N1R1; by sequence model)
- Vibrio cholerae serotype O1 (strain ATCC 39315 / El Tor Inaba N16961): glpK, Glycerol kinase (Q9KLJ9; by sequence model)
- Vibrio cholerae serotype O1 (strain ATCC 39541 / Classical Ogawa 395 / O395): glpK, Glycerol kinase (A5EZR2; by sequence model)
- Vibrio cholerae serotype O1 (strain M66-2): glpK, Glycerol kinase (C3LW10; by sequence model)
- Vibrio parahaemolyticus serotype O3:K6 (strain RIMD 2210633): glpK, Glycerol kinase (Q87M72; by sequence model)
- Vibrio vulnificus (strain CMCP6): glpK, Glycerol kinase (Q8DBM6; by sequence model)
- Vibrio vulnificus (strain YJ016): glpK, Glycerol kinase (Q7MI93; by sequence model)
- Xanthobacter versatilis: glpK, Glycerol kinase (A7IJ56; by sequence model)
- Xanthomonas campestris pv. campestris (strain 8004): glpK, Glycerol kinase (Q4UZR8; by sequence model)
- Xanthomonas campestris pv. campestris (strain ATCC 33913 / DSM 3586 / NCPPB 528 / LMG 568 / P 25): glpK, Glycerol kinase (Q8PDI0; by sequence model)
- Xanthomonas campestris pv. campestris (strain B100): glpK, Glycerol kinase (B0RMN0; by sequence model)
- Xanthomonas citri pv. citri (strain 306): glpK, Glycerol kinase (Q8PQG7; by sequence model)
- Xanthomonas euvesicatoria pv. vesicatoria (strain 85-10) (Xanthomonas campestris pv. vesicatoria): glpK, Glycerol kinase (Q3BYR0; by sequence model)
- Xenopus laevis (African clawed frog): gk5, Glycerol kinase 5 (Q6GP95; by similarity)
- Xylella fastidiosa (strain 9a5c): glpK, Glycerol kinase (Q9PB76; by sequence model)
- Xylella fastidiosa (strain M12): glpK, Glycerol kinase (B0U3F2; by sequence model)
- Xylella fastidiosa (strain M23): glpK, Glycerol kinase (B2I618; by sequence model)
- Xylella fastidiosa (strain Temecula1 / ATCC 700964): glpK, Glycerol kinase (Q87BZ2; by sequence model)

Literature: PMID:14756771, PMID:11714284, PMID:4575199
